MNXR103195: O-acyl Transferase - murein

Reaction: Diglyceride Braun prolipoprotein + 2-hexadecanoyl-sn-glycero-3-phosphoethanolamine = Glyceryl Braun prolipoprotein + 1,2-dihexadecanoyl-sn-glycero-3-phosphoethanolamine
Not balanced or not checked.
Compounds:
- Diglyceride Braun prolipoprotein (MNXM147466; biggM:diglyceride_prolpp)
- 2-hexadecanoyl-sn-glycero-3-phosphoethanolamine (MNXM34810; chebi:131743), C21H44NO7P, charge 0, SMILES CCCCCCCCCCCCCCCC(=O)O[C@H](CO)COP(=O)(O)OCCN
- Glyceryl Braun prolipoprotein (MNXM147477; biggM:glyceryl_prolpp)
- 1,2-dihexadecanoyl-sn-glycero-3-phosphoethanolamine (MNXM32178; chebi:73005), C37H74NO8P, charge 0, SMILES CCCCCCCCCCCCCCCC(=O)OC[C@H](COP(=O)([O-])OCC[NH3+])OC(=O)CCCCCCCCCCCCCCC

The same reaction in each source database:
- BiGG PROLPPOATPE160 (O-acyl Transferase - murein): 2-Acyl-sn-glycero-3-phosphoethanolamine (n-C16:0) + Diglyceride Braun prolipoprotein = Phosphatidylethanolamine (dihexadecanoyl, n-C16:0) + Glyceryl Braun prolipoprotein
